Regulon: LasR regulon
Species: Pseudomonas aeruginosa UCBPP-PA14
Database: CollecTF
Regulator gene: P54292

Activated targets (1):
- PA14_51340: site CTAACAAAAGACATAG at NC_008463.1:4562303-4562318, Beta-gal reporter assay, Site directed mutagenesis, PMID 16735731

Repressed targets (1):
- PA14_51430: site CTGTGAGATCTGGGAG at NC_008463.1:4571844-4571859, Beta-gal reporter assay, Site directed mutagenesis, Visual sequence inspection, PMID 16735731
